Rel (MGI:MGI:97897)
GO-CAM causal activity model. Organism: Mus musculus.

Annotated activities:
- Rel has DNA-binding transcription factor activity [direct assay: PMID 14568984]
- Rel acts causally upstream of or within cytokine production [mutant phenotype: PMID 15220916]
- Rel acts causally upstream of or within positive regulation of DNA-templated transcription [direct assay: PMID 14568984]
- Rel acts causally upstream of or within positive regulation of interleukin-12 production [mutant phenotype: PMID 14568984]
- Rel has protein binding; input Peli1; occurs in T cell [physical interaction: PMID 21874024]
- Rel has protein binding; input Nfkb1 [physical interaction: PMID 15220916]
Other statements:
- Rel (located in cytoplasm (part of T cell)) [direct assay: PMID 21874024]
- Rel (located in nucleus (part of T cell)) [direct assay: PMID 21874024]
- Rel (located in nucleus (part of macrophage)) [direct assay: PMID 15220916]
- Rel (located in nucleus) [curator inference: PMID 14568984]